Curated model of A. baumannii AB0057 (BioModels MODEL2406250011): Glycerophospholipid metabolism (part 1 of 2)
Organism: Acinetobacter baumannii AB0057
184 reactions and 23 genes.

1. 14-methyl-hexa-decanoyl-ACP[acyl-carrier-protein] transferase (AIHPDCOATA), EC 2.3.1.180
   14-methyl-hexa-decanoyl-ACP + Coenzyme A <-> acyl carrier protein + fa12coa,Anteiso-C17:0 CoA Anteisoheptadecanoyl-CoA  (cytoplasm)
   Genes: g.1744.peg.3271

2. 2-methylbutanoyl-CoA[acyl-carrier-protein] transferase (2MBCOATA), EC 2.3.1.180
   2-methylbutanoyl-CoA(4-) + acyl carrier protein <-> 2-methylbutanoyl-ACP,2-methylbutyryl-ACP + Coenzyme A  (cytoplasm)
   Genes: g.1744.peg.3271

3. 12-methyl-tetra-decanoyl-ACP[acyl-carrier-protein] transferase (AIPDCOATA), EC 2.3.1.180
   12-methyl-tetra-decanoyl-ACP + Coenzyme A <-> acyl carrier protein + fa4coa,Anteiso-C15:0 CoA Anteisopentadecanoyl-CoA  (cytoplasm)
   Genes: g.1744.peg.3271

4. 2-methylpropionyl-CoA[acyl-carrier-protein] transferase (IBCOATA), EC 2.3.1.180
   acyl carrier protein + isobutyryl-CoA(4-) <-> 2-methylpropionyl-ACP,isobutyryl-ACP + Coenzyme A  (cytoplasm)
   Genes: g.1744.peg.3271

5. 14-methyl-pentadecanoyl-ACP[acyl-carrier-protein] transferase (IHDCOATA), EC 2.3.1.180
   14-methyl-pentadecanoyl-ACP + Coenzyme A <-> acyl carrier protein + fa6coa,Iso-C16:0 CoA Isohexadecanoyl-CoA  (cytoplasm)
   Genes: g.1744.peg.3271

6. 15-methyl-hexa-decanoyl-ACP[acyl-carrier-protein] transferase (IHPDCOATA), EC 2.3.1.180
   15-methyl-hexa-decanoyl-ACP + Coenzyme A <-> acyl carrier protein + fa11coa, Iso-C17:0 CoA Isoheptadecanoyl-CoA  (cytoplasm)
   Genes: g.1744.peg.3271

7. 13-methyl-tetra-decanoyl-ACP[acyl-carrier-protein] transferase (IPDCOATA), EC 2.3.1.180
   13-methyl-tetra-decanoyl-ACP + Coenzyme A <-> acyl carrier protein + fa3coa,Iso-C15:0 CoA Isopentadecanoyl-CoA  (cytoplasm)
   Genes: g.1744.peg.3271

8. 12-methyl-tridecanoyl-ACP[acyl-carrier-protein] transferase (ITDCOATA), EC 2.3.1.180
   12-methyl-tridecanoyl-ACP + Coenzyme A <-> acyl carrier protein + fa1coa,Iso-C14:0 CoA Isotetradecanoyl-CoA  (cytoplasm)
   Genes: g.1744.peg.3271

9. 3-methylbutanoyl-CoA[acyl-carrier-protein] transferase (IVCOATA), EC 2.3.1.180
   acyl carrier protein + Isovaleryl-CoA <-> 3-methylbutanoyl-ACP,isovaleryl-ACP + Coenzyme A  (cytoplasm)
   Genes: g.1744.peg.3271

10. hexadecanoyl-ACP[acyl-carrier-protein] transferase (PMTCOATA), EC 2.3.1.180
   Coenzyme A + Palmitoyl-ACP (n-C16:0ACP) <-> acyl carrier protein + Palmitoyl-CoA (n-C16:0CoA)  (cytoplasm)
   Genes: g.1744.peg.3271

11. stearyl-ACP[acyl-carrier-protein] transferase (STCOATA), EC 2.3.1.180
   Coenzyme A + Octadecanoyl-ACP (n-C18:0ACP) <-> acyl carrier protein + Stearoyl-CoA (n-C18:0CoA)  (cytoplasm)
   Genes: g.1744.peg.3271

12. tetradecanoyl-ACP[acyl-carrier-protein] transferase (TDCOATA), EC 2.3.1.180
   Coenzyme A + Myristoyl-ACP (n-C14:0ACP) <-> acyl carrier protein + Tetradecanoyl-CoA (n-C14:0CoA)  (cytoplasm)
   Genes: g.1744.peg.3271

13. myristoyl-1-acylglycerol-3-phosphate O-acyltransferase (ACOAAGPAT140), EC 2.3.1.51
   1-tetradecanoyl-sn-glycerol 3-phosphate + Tetradecanoyl-CoA (n-C14:0CoA) -> Coenzyme A + 1,2-ditetradecanoyl-sn-glycerol 3-phosphate  (cytoplasm)
   Genes: g.1744.peg.2717 or g.1744.peg.2992

14. CDP-diacylglycerol synthetase (n-C14:0) (DASYN140), EC 2.7.7.41
   CTP + proton + 1,2-ditetradecanoyl-sn-glycerol 3-phosphate -> CDP-1,2-ditetradecanoylglycerol + Diphosphate  (cytoplasm)
   Genes: g.1744.peg.1631

15. Phosphatidylglycerol synthase (n-C14:0) (PGSA140), EC 2.7.8.5
   CDP-1,2-ditetradecanoylglycerol + Glycerol 3-phosphate -> CMP + proton + Phosphatidylglycerophosphate (ditetradecanoyl, n-C14:0)  (cytoplasm)
   Genes: g.1744.peg.3025

16. Phosphatidylglycerol phosphate phosphatase (n-C14:0) (PGPP140), EC 3.1.3.27
   Water + Phosphatidylglycerophosphate (ditetradecanoyl, n-C14:0) -> Phosphatidylglycerol (ditetradecanoyl, n-C14:0) + hydrogenphosphate  (cytoplasm)
   Genes: g.1744.peg.2617

17. Cardiolipin synthase (n-C14:0) (CLPNS140), EC 2.7.8.-
   2 Phosphatidylglycerol (ditetradecanoyl, n-C14:0) <-> cardiolipin (tetratetradecanoyl, n-C14:0) + Glycerol  (cytoplasm)
   Genes: g.1744.peg.2756 or g.1744.peg.1512

18. Cardiolipin synthase (n-C16:0) (CLPNS160), EC 2.7.8.-
   2 Phosphatidylglycerol (dihexadecanoyl, n-C16:0) <-> cardiolipin (tetrahexadecanoyl, n-C16:0) + Glycerol  (cytoplasm)
   Genes: g.1744.peg.2756 or g.1744.peg.1512

19. Cardiolipin synthase (n-C18:0) (CLPNS180), EC 2.7.8.-
   2 Phosphatidylglycerol (dioctadecanoyl, n-C18:0) <-> cardiolipin (tetraoctadecanoyl, n-C18:0) + Glycerol  (cytoplasm)
   Genes: g.1744.peg.1512 or g.1744.peg.2756

20. anteisopentadecanoyl-cardiolipin synthase (CLPNSAI15), EC 2.7.8.-
   2 Phosphatidylglycerol (12-methyl-tetradecanoyl, anteiso-C15) <-> cardiolipin (12-methyl-tetradecanoyl, anteiso-C15) + Glycerol  (cytoplasm)
   Genes: g.1744.peg.2756 or g.1744.peg.1512

21. anteisoheptadecanoyl-cardiolipin synthase (CLPNSAI17), EC 2.7.8.-
   2 Phosphatidylglycerol (14-methyl-hexadecanoyl, anteiso-C17) <-> cardiolipin (14-methyl-hexadecanoyl, anteiso-C17) + Glycerol  (cytoplasm)
   Genes: g.1744.peg.1512 or g.1744.peg.2756

22. isotetradecanoyl-cardiolipin synthase (CLPNSI14), EC 2.7.8.-
   2 Phosphatidylglycerol (12-methyltridecanoyl, iso-C14) <-> cardiolipin (12-methyl-tridecanoyl, iso-C14) + Glycerol  (cytoplasm)
   Genes: g.1744.peg.2756 or g.1744.peg.1512

23. isopentadecanoyl-cardiolipin synthase (CLPNSI15), EC 2.7.8.-
   2 Phosphatidylglycerol (13-methyltetradecanoyl, iso-C15) <-> cardiolipin (13-methyl-tetradecanoyl, iso-C15) + Glycerol  (cytoplasm)
   Genes: g.1744.peg.1512 or g.1744.peg.2756

24. isohexadecanoyl-cardiolipin synthase (CLPNSI16), EC 2.7.8.-
   2 Phosphatidylglycerol (14-methylpentadecanoyl, iso-C16) <-> cardiolipin (14-methyl-pentadecanoyl, iso-C16) + Glycerol  (cytoplasm)
   Genes: g.1744.peg.1512 or g.1744.peg.2756

25. isoheptadecanoyl-cardiolipin synthase (CLPNSI17), EC 2.7.8.-
   2 Phosphatidylglycerol (15-methyl-hexadecanoyl, iso-C17) <-> cardiolipin (15-methyl-hexadecanoyl, iso-C17) + Glycerol  (cytoplasm)
   Genes: g.1744.peg.1512 or g.1744.peg.2756

26. Glycerol kinase (GLYK), EC 2.7.1.30
   ATP + Glycerol -> ADP + Glycerol 3-phosphate + proton  (cytoplasm)
   Genes: g.1744.peg.2014

27. Glycerol-3-phosphate acyltransferase (C12:0) (G3PAT120), EC 2.3.1.15
   Dodecanoyl-ACP (n-C12:0ACP) + Glycerol 3-phosphate -> 1-acyl-sn-glycerol 3-phosphate(2-) + acyl carrier protein  (cytoplasm)
   Genes: g.1744.peg.2380

28. 1-tetradecanoyl-sn-glycerol 3-phosphate O-acyltransferase (n-C12:0) (AGPAT120), EC 2.3.1.51
   1-acyl-sn-glycerol 3-phosphate(2-) + Dodecanoyl-ACP (n-C12:0ACP) -> acyl carrier protein + 1,2-didodecanoyl-sn-glycerol 3-phosphate  (cytoplasm)
   Genes: g.1744.peg.2992 or g.1744.peg.2717

29. CDP-diacylglycerol synthetase (n-C12:0) (DASYN120), EC 2.7.7.41
   CTP + proton + 1,2-didodecanoyl-sn-glycerol 3-phosphate -> CDP-1,2-didodecanoylglycerol + Diphosphate  (cytoplasm)
   Genes: g.1744.peg.1631

30. Phosphatidylglycerol synthase (n-C12:0) (PGSA120), EC 2.7.8.5
   CDP-1,2-didodecanoylglycerol + Glycerol 3-phosphate -> CMP + proton + Phosphatidylglycerophosphate (didodecanoyl, n-C12:0)  (cytoplasm)
   Genes: g.1744.peg.3025

31. Phosphatidylglycerol phosphate phosphatase (n-C14:0) (PGPP120), EC 3.1.3.27
   Water + Phosphatidylglycerophosphate (didodecanoyl, n-C12:0) -> Phosphatidylglycerol (didodecanoyl, n-C12:0) + hydrogenphosphate  (cytoplasm)
   Genes: g.1744.peg.2617

32. Phosphatidylserine syntase (n-C12:0) (PSSA120), EC 2.7.8.8
   CDP-1,2-didodecanoylglycerol + L-serine -> CMP + proton + phosphatidylserine (didodecanoyl, n-C12:0)  (cytoplasm)
   Genes: g.1744.peg.2468

33. Phosphatidylserine decarboxylase (n-C12:0) (PSD120), EC 4.1.1.65
   proton + phosphatidylserine (didodecanoyl, n-C12:0) -> carbon dioxide + phosphatidylethanolamine (didodecanoyl, n-C12:0)  (cytoplasm)
   Genes: g.1744.peg.2183

34. Lysophospholipase L1 (2-acylglycerophosphotidate, n-C12:0) (LPLIPAL1A120), EC 3.1.1.5
   1-acyl-sn-glycerol 3-phosphate(2-) + Water -> laurate + Glycerol 3-phosphate + proton  (cytoplasm)
   Genes: g.1744.peg.1086 or g.1744.peg.1087 or g.1744.peg.1473 or g.1744.peg.1319

35. Glycerol-3-phosphate acyltransferase (C14:0) (G3PAT140), EC 2.3.1.15
   Glycerol 3-phosphate + Myristoyl-ACP (n-C14:0ACP) -> 1-tetradecanoyl-sn-glycerol 3-phosphate + acyl carrier protein  (cytoplasm)
   Genes: g.1744.peg.2380

36. 1-tetradecanoyl-sn-glycerol 3-phosphate O-acyltransferase (n-C14:0) (AGPAT140), EC 2.3.1.51
   1-tetradecanoyl-sn-glycerol 3-phosphate + Myristoyl-ACP (n-C14:0ACP) -> acyl carrier protein + 1,2-ditetradecanoyl-sn-glycerol 3-phosphate  (cytoplasm)
   Genes: g.1744.peg.2992 or g.1744.peg.2717

37. Lysophospholipase L1 (2-acylglycerophosphotidate, n-C14:0) (LPLIPAL1A140), EC 3.1.1.5
   1-tetradecanoyl-sn-glycerol 3-phosphate + Water -> Glycerol 3-phosphate + proton + tetradecanoate (n-C14:0)  (cytoplasm)
   Genes: g.1744.peg.1087 or g.1744.peg.1086 or g.1744.peg.1319 or g.1744.peg.1473

38. Glycerol-3-phosphate acyltransferase (C14:1) (G3PAT141), EC 2.3.1.15
   Glycerol 3-phosphate + cis-tetradec-7-enoyl-[acyl-carrier protein] (n-C14:1) -> 1-tetradec-7-enoyl-sn-glycerol 3-phosphate + acyl carrier protein  (cytoplasm)
   Genes: g.1744.peg.2380

39. 1-tetradec-7-enoyl-sn-glycerol 3-phosphate O-acyltransferase (n-C14:1) (AGPAT141), EC 2.3.1.51
   1-tetradec-7-enoyl-sn-glycerol 3-phosphate + cis-tetradec-7-enoyl-[acyl-carrier protein] (n-C14:1) -> acyl carrier protein + 1,2-ditetradec-7-enoyl-sn-glycerol 3-phosphate  (cytoplasm)
   Genes: g.1744.peg.2992 or g.1744.peg.2717

40. CDP-diacylglycerol synthetase (n-C14:1) (DASYN141), EC 2.7.7.41
   CTP + proton + 1,2-ditetradec-7-enoyl-sn-glycerol 3-phosphate -> CDP-1,2-ditetradec-7-enoylglycerol + Diphosphate  (cytoplasm)
   Genes: g.1744.peg.1631

41. Phosphatidylglycerol synthase (n-C14:1) (PGSA141), EC 2.7.8.5
   CDP-1,2-ditetradec-7-enoylglycerol + Glycerol 3-phosphate -> CMP + proton + Phosphatidylglycerophosphate (ditetradec-7-enoyl, n-C14:1)  (cytoplasm)
   Genes: g.1744.peg.3025

42. Phosphatidylglycerol phosphate phosphatase (n-C14:1) (PGPP141), EC 3.1.3.27
   Water + Phosphatidylglycerophosphate (ditetradec-7-enoyl, n-C14:1) -> Phosphatidylglycerol (ditetradec-7-enoyl, n-C14:1) + hydrogenphosphate  (cytoplasm)
   Genes: g.1744.peg.2617

43. Phosphatidylserine syntase (n-C14:1) (PSSA141), EC 2.7.8.8
   CDP-1,2-ditetradec-7-enoylglycerol + L-serine -> CMP + proton + phosphatidylserine (ditetradec-7-enoyl, n-C14:1)  (cytoplasm)
   Genes: g.1744.peg.2468

44. Phosphatidylserine decarboxylase (n-C14:1) (PSD141), EC 4.1.1.65
   proton + phosphatidylserine (ditetradec-7-enoyl, n-C14:1) -> carbon dioxide + phosphatidylethanolamine (ditetradec-7-enoyl, n-C14:1)  (cytoplasm)
   Genes: g.1744.peg.2183

45. Lysophospholipase L1 (2-acylglycerophosphotidate, n-C14:1) (LPLIPAL1A141), EC 3.1.1.5
   1-tetradec-7-enoyl-sn-glycerol 3-phosphate + Water -> Glycerol 3-phosphate + proton + tetradecenoate (n-C14:1)  (cytoplasm)
   Genes: g.1744.peg.1086 or g.1744.peg.1087 or g.1744.peg.1319 or g.1744.peg.1473

46. Glycerol-3-phosphate acyltransferase (C16:0) (G3PAT160), EC 2.3.1.15
   Glycerol 3-phosphate + Palmitoyl-ACP (n-C16:0ACP) -> 1-hexadecanoyl-sn-glycerol 3-phosphate + acyl carrier protein  (cytoplasm)
   Genes: g.1744.peg.2380

47. palmitoyl-1-acylglycerol-3-phosphate O-acyltransferase (ACOAAGPAT160), EC 2.3.1.51
   1-hexadecanoyl-sn-glycerol 3-phosphate + Palmitoyl-CoA (n-C16:0CoA) -> Coenzyme A + 1,2-dihexadecanoyl-sn-glycerol 3-phosphate  (cytoplasm)
   Genes: g.1744.peg.2717 or g.1744.peg.2992

48. CDP-diacylglycerol synthetase (n-C16:0) (DASYN160), EC 2.7.7.41
   CTP + proton + 1,2-dihexadecanoyl-sn-glycerol 3-phosphate -> CDP-1,2-dihexadecanoylglycerol + Diphosphate  (cytoplasm)
   Genes: g.1744.peg.1631

49. Phosphatidylglycerol synthase (n-C16:0) (PGSA160), EC 2.7.8.5
   CDP-1,2-dihexadecanoylglycerol + Glycerol 3-phosphate -> CMP + proton + Phosphatidylglycerophosphate (dihexadecanoyl, n-C16:0)  (cytoplasm)
   Genes: g.1744.peg.3025

50. Phosphatidylglycerol phosphate phosphatase (n-C16:0) (PGPP160), EC 3.1.3.27
   Water + Phosphatidylglycerophosphate (dihexadecanoyl, n-C16:0) -> Phosphatidylglycerol (dihexadecanoyl, n-C16:0) + hydrogenphosphate  (cytoplasm)
   Genes: g.1744.peg.2617

51. Phosphatidylserine syntase (n-C16:0) (PSSA160), EC 2.7.8.8
   CDP-1,2-dihexadecanoylglycerol + L-serine -> CMP + proton + phosphatidylserine (dihexadecanoyl, n-C16:0)  (cytoplasm)
   Genes: g.1744.peg.2468

52. Phosphatidylserine decarboxylase (n-C16:0) (PSD160), EC 4.1.1.65
   proton + phosphatidylserine (dihexadecanoyl, n-C16:0) -> carbon dioxide + phosphatidylethanolamine (dihexadecanoyl, n-C16:0)  (cytoplasm)
   Genes: g.1744.peg.2183

53. 1-hexadecanoyl-sn-glycerol 3-phosphate O-acyltransferase (n-C16:0) (AGPAT160), EC 2.3.1.51
   1-hexadecanoyl-sn-glycerol 3-phosphate + Palmitoyl-ACP (n-C16:0ACP) -> acyl carrier protein + 1,2-dihexadecanoyl-sn-glycerol 3-phosphate  (cytoplasm)
   Genes: g.1744.peg.2717 or g.1744.peg.2992

54. Lysophospholipase L1 (2-acylglycerophosphotidate, n-C16:0) (LPLIPAL1A160), EC 3.1.1.5
   1-hexadecanoyl-sn-glycerol 3-phosphate + Water -> Glycerol 3-phosphate + proton + Hexadecanoate (n-C16:0)  (cytoplasm)
   Genes: g.1744.peg.1086 or g.1744.peg.1087 or g.1744.peg.1319 or g.1744.peg.1473

55. Glycerol-3-phosphate acyltransferase (C16:1) (G3PAT161), EC 2.3.1.15
   Glycerol 3-phosphate + cis-hexadec-9-enoyl-[acyl-carrier protein] (n-C16:1) -> 1-hexadec-9-enoyl-sn-glycerol 3-phosphate + acyl carrier protein  (cytoplasm)
   Genes: g.1744.peg.2380

56. 1-hexadec-7-enoyl-sn-glycerol 3-phosphate O-acyltransferase (n-C16:1) (AGPAT161), EC 2.3.1.51
   1-hexadec-9-enoyl-sn-glycerol 3-phosphate + cis-hexadec-9-enoyl-[acyl-carrier protein] (n-C16:1) -> acyl carrier protein + 1,2-dihexadec-9-enoyl-sn-glycerol 3-phosphate  (cytoplasm)
   Genes: g.1744.peg.2717 or g.1744.peg.2992

57. CDP-diacylglycerol synthetase (n-C16:1) (DASYN161), EC 2.7.7.41
   CTP + proton + 1,2-dihexadec-9-enoyl-sn-glycerol 3-phosphate -> CDP-1,2-dihexadec-9-enoylglycerol + Diphosphate  (cytoplasm)
   Genes: g.1744.peg.1631

58. Phosphatidylglycerol synthase (n-C16:1) (PGSA161), EC 2.7.8.5
   CDP-1,2-dihexadec-9-enoylglycerol + Glycerol 3-phosphate -> CMP + proton + Phosphatidylglycerophosphate (dihexadec-9-enoyl, n-C16:1)  (cytoplasm)
   Genes: g.1744.peg.3025

59. Phosphatidylglycerol phosphate phosphatase (n-C16:1) (PGPP161), EC 3.1.3.27
   Water + Phosphatidylglycerophosphate (dihexadec-9-enoyl, n-C16:1) -> Phosphatidylglycerol (dihexadec-9-enoyl, n-C16:1) + hydrogenphosphate  (cytoplasm)
   Genes: g.1744.peg.2617

60. Phosphatidylserine syntase (n-C16:1) (PSSA161), EC 2.7.8.8
   CDP-1,2-dihexadec-9-enoylglycerol + L-serine -> CMP + proton + phosphatidylserine (dihexadec-9-enoyl, n-C16:1)  (cytoplasm)
   Genes: g.1744.peg.2468

61. Phosphatidylserine decarboxylase (n-C16:1) (PSD161), EC 4.1.1.65
   proton + phosphatidylserine (dihexadec-9-enoyl, n-C16:1) -> carbon dioxide + phosphatidylethanolamine (dihexadec-9enoyl, n-C16:1)  (cytoplasm)
   Genes: g.1744.peg.2183

62. Lysophospholipase L1 (2-acylglycerophosphotidate, n-C16:1) (LPLIPAL1A161), EC 3.1.1.5
   1-hexadec-9-enoyl-sn-glycerol 3-phosphate + Water -> Glycerol 3-phosphate + proton + Hexadecenoate (n-C16:1)  (cytoplasm)
   Genes: g.1744.peg.1086 or g.1744.peg.1087 or g.1744.peg.1473 or g.1744.peg.1319

63. Glycerol-3-phosphate acyltransferase (C18:0) (G3PAT180), EC 2.3.1.15
   Glycerol 3-phosphate + Octadecanoyl-ACP (n-C18:0ACP) -> 1-octadecanoyl-sn-glycerol 3-phosphate + acyl carrier protein  (cytoplasm)
   Genes: g.1744.peg.2380

64. stearoyl-1-acylglycerol-3-phosphate O-acyltransferase (ACOAAGPAT180), EC 2.3.1.51
   1-octadecanoyl-sn-glycerol 3-phosphate + Stearoyl-CoA (n-C18:0CoA) -> Coenzyme A + 1,2-dioctadecanoyl-sn-glycerol 3-phosphate  (cytoplasm)
   Genes: g.1744.peg.2717 or g.1744.peg.2992

65. CDP-diacylglycerol synthetase (n-C18:0) (DASYN180), EC 2.7.7.41
   CTP + proton + 1,2-dioctadecanoyl-sn-glycerol 3-phosphate -> CDP-1,2-dioctadecanoylglycerol + Diphosphate  (cytoplasm)
   Genes: g.1744.peg.1631

66. Phosphatidylglycerol synthase (n-C18:0) (PGSA180), EC 2.7.8.5
   CDP-1,2-dioctadecanoylglycerol + Glycerol 3-phosphate -> CMP + proton + Phosphatidylglycerophosphate (dioctadecanoyl, n-C18:0)  (cytoplasm)
   Genes: g.1744.peg.3025

67. Phosphatidylglycerol phosphate phosphatase (n-C18:0) (PGPP180), EC 3.1.3.27
   Water + Phosphatidylglycerophosphate (dioctadecanoyl, n-C18:0) -> Phosphatidylglycerol (dioctadecanoyl, n-C18:0) + hydrogenphosphate  (cytoplasm)
   Genes: g.1744.peg.2617

68. Phosphatidylserine syntase (n-C18:0) (PSSA180), EC 2.7.8.8
   CDP-1,2-dioctadecanoylglycerol + L-serine -> CMP + proton + phosphatidylserine (dioctadecanoyl, n-C18:0)  (cytoplasm)
   Genes: g.1744.peg.2468

69. Phosphatidylserine decarboxylase (n-C18:0) (PSD180), EC 4.1.1.65
   proton + phosphatidylserine (dioctadecanoyl, n-C18:0) -> carbon dioxide + phosphatidylethanolamine (dioctadecanoyl, n-C18:0)  (cytoplasm)
   Genes: g.1744.peg.2183

70. Phosphatidate phosphatase (n-C18:0) (PAPA180), EC 3.1.3.4
   Water + 1,2-dioctadecanoyl-sn-glycerol 3-phosphate -> 1,2-Diacyl-sn-glycerol (dioctadecanoyl, n-C18:0) + hydrogenphosphate  (cytoplasm)

71. Diacylglycerol kinase (n-C18:0) (DAGK180), EC 2.7.1.107
   1,2-Diacyl-sn-glycerol (dioctadecanoyl, n-C18:0) + ATP -> ADP + proton + 1,2-dioctadecanoyl-sn-glycerol 3-phosphate  (cytoplasm)
   Genes: g.1744.peg.2546

72. 1-octadecanoyl-sn-glycerol 3-phosphate O-acyltransferase (n-C18:0) (AGPAT180), EC 2.3.1.51
   1-octadecanoyl-sn-glycerol 3-phosphate + Octadecanoyl-ACP (n-C18:0ACP) -> acyl carrier protein + 1,2-dioctadecanoyl-sn-glycerol 3-phosphate  (cytoplasm)
   Genes: g.1744.peg.2717 or g.1744.peg.2992

73. Lysophospholipase L1 (2-acylglycerophosphotidate, n-C18:0) (LPLIPAL1A180), EC 3.1.1.5
   1-octadecanoyl-sn-glycerol 3-phosphate + Water -> Glycerol 3-phosphate + proton + octadecanoate (n-C18:0)  (cytoplasm)
   Genes: g.1744.peg.1086 or g.1744.peg.1087 or g.1744.peg.1473 or g.1744.peg.1319

74. Glycerol-3-phosphate acyltransferase (C18:1) (G3PAT181), EC 2.3.1.15
   Glycerol 3-phosphate + cis-octadec-11-enoyl-[acyl-carrier protein] (n-C18:1) -> 1-octadec-11-enoyl-sn-glycerol 3-phosphate + acyl carrier protein  (cytoplasm)
   Genes: g.1744.peg.2380

75. 1-octadec-7-enoyl-sn-glycerol 3-phosphate O-acyltransferase (n-C18:1) (AGPAT181), EC 2.3.1.51
   1-octadec-11-enoyl-sn-glycerol 3-phosphate + cis-octadec-11-enoyl-[acyl-carrier protein] (n-C18:1) -> acyl carrier protein + 1,2-dioctadec-11-enoyl-sn-glycerol 3-phosphate  (cytoplasm)
   Genes: g.1744.peg.2992 or g.1744.peg.2717

76. CDP-diacylglycerol synthetase (n-C18:1) (DASYN181), EC 2.7.7.41
   CTP + proton + 1,2-dioctadec-11-enoyl-sn-glycerol 3-phosphate -> CDP-1,2-dioctadec-11-enoylglycerol + Diphosphate  (cytoplasm)
   Genes: g.1744.peg.1631

77. Phosphatidylglycerol synthase (n-C18:1) (PGSA181), EC 2.7.8.5
   CDP-1,2-dioctadec-11-enoylglycerol + Glycerol 3-phosphate -> CMP + proton + Phosphatidylglycerophosphate (dioctadec-11-enoyl, n-C18:1)  (cytoplasm)
   Genes: g.1744.peg.3025

78. Phosphatidylglycerol phosphate phosphatase (n-C18:1) (PGPP181), EC 3.1.3.27
   Water + Phosphatidylglycerophosphate (dioctadec-11-enoyl, n-C18:1) -> Phosphatidylglycerol (dioctadec-11-enoyl, n-C18:1) + hydrogenphosphate  (cytoplasm)
   Genes: g.1744.peg.2617

79. Phosphatidylserine syntase (n-C18:1) (PSSA181), EC 2.7.8.8
   CDP-1,2-dioctadec-11-enoylglycerol + L-serine -> CMP + proton + phosphatidylserine (dioctadec-11-enoyl, n-C18:1)  (cytoplasm)
   Genes: g.1744.peg.2468

80. Phosphatidylserine decarboxylase (n-C18:1) (PSD181), EC 4.1.1.65
   proton + phosphatidylserine (dioctadec-11-enoyl, n-C18:1) -> carbon dioxide + phosphatidylethanolamine (dioctadec-11-enoyl, n-C18:1)  (cytoplasm)
   Genes: g.1744.peg.2183

81. Lysophospholipase L1 (2-acylglycerophosphotidate, n-C18:1) (LPLIPAL1A181), EC 3.1.1.5
   1-octadec-11-enoyl-sn-glycerol 3-phosphate + Water -> Glycerol 3-phosphate + proton + octadecenoate (n-C18:1)  (cytoplasm)
   Genes: g.1744.peg.1473 or g.1744.peg.1319 or g.1744.peg.1087 or g.1744.peg.1086

82. anteisopentadecanoyl-glycerol-3-phosphate O-acyltransferase (G3PATAI15), EC 2.3.1.15
   fa4coa,Anteiso-C15:0 CoA Anteisopentadecanoyl-CoA + Glycerol 3-phosphate + proton -> 1-anteisopentadecanoyl-sn-glycerol 3-phosphate (12-methyl-tetradecanoyl, anteiso-C15) + Coenzyme A  (cytoplasm)
   Genes: g.1744.peg.2380

83. anteisopentadecanoyl-1-acylglycerol-3-phosphate O-acyltransferase (ACOAAGPATAI15), EC 2.3.1.51
   1-anteisopentadecanoyl-sn-glycerol 3-phosphate (12-methyl-tetradecanoyl, anteiso-C15) + fa4coa,Anteiso-C15:0 CoA Anteisopentadecanoyl-CoA -> Coenzyme A + proton + 1,2-dianteisopentadecanoyl-sn-glycerol 3-phosphate (12-methyl-tetradecanoyl, anteiso-C15)  (cytoplasm)
   Genes: g.1744.peg.2992 or g.1744.peg.2717

84. anteisopentadecanoyl-phosphatidate cytidylyltransferase (DASYNAI15), EC 2.7.7.41
   CTP + proton + 1,2-dianteisopentadecanoyl-sn-glycerol 3-phosphate (12-methyl-tetradecanoyl, anteiso-C15) -> CDP-1,2-dianteisopentadecanoylglycerol (12-methyl-tetradecanoyl, anteiso-C15) + Diphosphate  (cytoplasm)
   Genes: g.1744.peg.1631

85. anteisopentadecanoyl-CDPdiacylglycerolsn-glycerol-3-phosphate 3-phosphatidyltransferase (PGSAAI15), EC 2.7.8.5
   CDP-1,2-dianteisopentadecanoylglycerol (12-methyl-tetradecanoyl, anteiso-C15) + Glycerol 3-phosphate -> CMP + proton + Phosphatidylglycerophosphate (12-methyl-tetradecanoyl, anteiso-C15)  (cytoplasm)
   Genes: g.1744.peg.3025

86. anteisopentadecanoyl-Phosphatidylglycerophosphate phosphohydrolase (PGPPAI15), EC 3.1.3.27
   Water + Phosphatidylglycerophosphate (12-methyl-tetradecanoyl, anteiso-C15) -> Phosphatidylglycerol (12-methyl-tetradecanoyl, anteiso-C15) + hydrogenphosphate  (cytoplasm)
   Genes: g.1744.peg.2617

87. anteisopentadecanoyl-CDPdiacylglycerol-serine O-phosphatidyltransferase (PSSAAI15), EC 2.7.8.8
   CDP-1,2-dianteisopentadecanoylglycerol (12-methyl-tetradecanoyl, anteiso-C15) + L-serine -> CMP + proton + Phosphatidylserine (12-methyl-tetradecanoyl, anteiso-C15)  (cytoplasm)
   Genes: g.1744.peg.2468

88. anteisopentadecanoyl-phosphatidylserine decarboxylase (PSDAI15), EC 4.1.1.65
   proton + Phosphatidylserine (12-methyl-tetradecanoyl, anteiso-C15) -> carbon dioxide + Phosphatidylethanolamine (12-methyl-tetradecanoyl, anteiso-C15)  (cytoplasm)
   Genes: g.1744.peg.2183

89. anteisoheptadecanoyl-glycerol-3-phosphate O-acyltransferase (G3PATAI17), EC 2.3.1.15
   fa12coa,Anteiso-C17:0 CoA Anteisoheptadecanoyl-CoA + Glycerol 3-phosphate -> 1-anteisoheptadecanoyl-sn-glycerol 3-phosphate (14-methyl-hexadecanoyl, anteiso-C17) + Coenzyme A  (cytoplasm)
   Genes: g.1744.peg.2380

90. anteisoheptadecanoyl-1-acylglycerol-3-phosphate O-acyltransferase (ACOAAGPATAI17), EC 2.3.1.51
   1-anteisoheptadecanoyl-sn-glycerol 3-phosphate (14-methyl-hexadecanoyl, anteiso-C17) + fa12coa,Anteiso-C17:0 CoA Anteisoheptadecanoyl-CoA -> Coenzyme A + 1,2-dianteisoheptadecanoyl-sn-glycerol 3-phosphate (14-methyl-hexadecanoyl, anteiso-C17)  (cytoplasm)
   Genes: g.1744.peg.2717 or g.1744.peg.2992

91. anteisoheptadecanoyl-phosphatidate cytidylyltransferase (DASYNAI17), EC 2.7.7.41
   CTP + proton + 1,2-dianteisoheptadecanoyl-sn-glycerol 3-phosphate (14-methyl-hexadecanoyl, anteiso-C17) -> CDP-1,2-dianteisoheptadecanoylglycerol (14-methyl-hexadecanoyl, anteiso-C17) + Diphosphate  (cytoplasm)
   Genes: g.1744.peg.1631

92. anteisoheptadecanoyl-CDPdiacylglycerolsn-glycerol-3-phosphate 3-phosphatidyltransferase (PGSAAI17), EC 2.7.8.5
   CDP-1,2-dianteisoheptadecanoylglycerol (14-methyl-hexadecanoyl, anteiso-C17) + Glycerol 3-phosphate -> CMP + proton + Phosphatidylglycerophosphate (14-methyl-hexadecanoyl, anteiso-C17)  (cytoplasm)
   Genes: g.1744.peg.3025

93. anteisoheptadecanoyl-Phosphatidylglycerophosphate phosphohydrolase (PGPPAI17), EC 3.1.3.27
   Water + Phosphatidylglycerophosphate (14-methyl-hexadecanoyl, anteiso-C17) -> Phosphatidylglycerol (14-methyl-hexadecanoyl, anteiso-C17) + hydrogenphosphate  (cytoplasm)
   Genes: g.1744.peg.2617

94. anteisoheptadecanoyl-CDPdiacylglycerol-serine O-phosphatidyltransferase (PSSAAI17), EC 2.7.8.8
   CDP-1,2-dianteisoheptadecanoylglycerol (14-methyl-hexadecanoyl, anteiso-C17) + L-serine -> CMP + proton + Phosphatidylserine (14-methyl-hexadecanoyl, anteiso-C17)  (cytoplasm)
   Genes: g.1744.peg.2468

95. anteisoheptadecanoyl-phosphatidylserine decarboxylase (PSDAI17), EC 4.1.1.65
   proton + Phosphatidylserine (14-methyl-hexadecanoyl, anteiso-C17) -> carbon dioxide + Phosphatidylethanolamine (14-methyl-hexadecanoyl, anteiso-C17)  (cytoplasm)
   Genes: g.1744.peg.2183

96. anteisoheptadecanoyl-phosphatidic acid phosphatase (PAAI17P), EC 3.1.3.4
   Water + 1,2-dianteisoheptadecanoyl-sn-glycerol 3-phosphate (14-methyl-hexadecanoyl, anteiso-C17) -> 1,2-Dianteisoheptadecanoyl-sn-glycerol + hydrogenphosphate  (cytoplasm)

97. anteisoheptadecanoyl-Diacylglycerol kinase (IAHDGK), EC 2.7.1.107
   1,2-Dianteisoheptadecanoyl-sn-glycerol + ATP -> ADP + proton + 1,2-dianteisoheptadecanoyl-sn-glycerol 3-phosphate (14-methyl-hexadecanoyl, anteiso-C17)  (cytoplasm)
   Genes: g.1744.peg.2546

98. isotetradecanoyl-glycerol-3-phosphate O-acyltransferase (G3PATI14), EC 2.3.1.15
   Glycerol 3-phosphate + proton + fa1coa,Iso-C14:0 CoA Isotetradecanoyl-CoA -> 1-isotetradecanoyl-sn-glycerol 3-phosphate (12-methyl-tridecanoyl, iso-C14) + Coenzyme A  (cytoplasm)
   Genes: g.1744.peg.2380